# Fosbretabulin
KEGG drug group DG01415

## Members
D09346  Fosbretabulin disodium (USAN)
D09619  Fosbretabulin tromethamine (USAN)
